MNXR173393: N-Acetyl-D-galactosaminyl-(N-acetylneuraminyl)-D-galactosyl-D- glucosylceramide N-acetylhexosaminohydrolase

Reaction: GM3 + N-acetyl-beta-D-galactosamine = GM2 + H2O
Not balanced or not checked.
Compounds:
- GM3 (MNXM1371881; seedM:cpd12599), C42H72N2O21*, charge -1, SMILES [*]C(=O)N[C@@H](CO[C@@H]1O[C@H](CO)[C@@H](O[C@@H]2O[C@H](CO)[C@H](O)[C@H](O[C@]3(C(=O)[O-])C[C@H](O)[C@@H](NC(C)=O)[C@H]([C@H](O)[C@H](O)CO)O3)[C@H]2O)[C@H](O)[C@H]1O)[C@H](O)/C=C/CCCCCCCCCCCCC
- N-acetyl-beta-D-galactosamine (MNXM2543; chebi:28497), C8H15NO6, charge 0, SMILES CC(=O)N[C@@H]1[C@@H](O)[C@@H](O)[C@@H](CO)O[C@H]1O
- GM2 (MNXM727115; seedM:cpd02996), C50H85N3O26*, charge -1, SMILES [*]C(=O)N[C@@H](CO[C@@H]1O[C@H](CO)[C@@H](O[C@@H]2O[C@H](CO)[C@H](O[C@@H]3O[C@H](CO)[C@H](O)[C@H](O)[C@H]3NC(C)=O)[C@H](O[C@]3(C(=O)[O-])C[C@H](O)[C@@H](NC(C)=O)[C@H]([C@H](O)[C@H](O)CO)O3)[C@H]2O)[C@H](O)[C@H]1O)[C@H](O)/C=C/CCCCCCCCCCCCC
- H2O (WATER; mnx:WATER), H2O, charge 0, SMILES [H]O[H]
EC numbers: 3.2.1.52 (beta-N-acetylhexosaminidase)

The same reaction in each source database:
- ModelSEED rxn15478 (N-Acetyl-D-galactosaminyl-(N-acetylneuraminyl)-D-galactosyl-D- glucosylceramide N-acetylhexosaminohydrolase; R04586): H2O + GM2 = N-Acetyl-beta-D-galactosamine + GM3
